Target: LY86
Organism: Homo sapiens
Identifier: O95711
Protein name: Lymphocyte antigen 86

Regulation collected from pathway and interaction resources:
- E2F4 (Transcription factor E2F4) regulates transcription of LY86 [HTRIdb; PMID 17531812]
- Binding partners, no direction known: LY96 [HINT, InnateDB; PMID 15852007, 19060881]

Intercellular roles and location: ecm, extracellular, intracellular, secreted